# ACAD11, acyl-CoA dehydrogenase family, member 11 (Homo sapiens)

Lipid-related gene in the LIPID MAPS Proteome Database (LMP002300). Gene ID 84129. UniProt Q709F0.

Synonyms: ACAD-11
Alternate names: acyl-CoA dehydrogenase family member 11; 62113 protein; acyl-Coenzyme A dehydrogenase family, member 11
Map Location: 3q22.1
EC Number: 1.3.99.-
Catalytic Activity: Acyl-CoA + acceptor = 2,3-dehydroacyl-CoA + reduced acceptor.
Cofactor: Name=FAD; Xref=ChEBI
Function: Acyl-CoA dehydrogenase, that exhibits maximal activity towards saturated C22-CoA.
Similarity: Belongs to the acyl-CoA dehydrogenase family.
Subcellular Location: Peroxisome . Mitochondrion . Note=Has been detected associated with mitochondrial membrane, but no matrix, in kidney and cerebellum, as well as in a neuroblastoma cell line, but not in skin fibroblasts, where it is observed in cytoplasmic vesicles (PubMed:21237683). No mitochondrial targeting signals could be predicted for any known isoform, including a putative isoform starting at Met-316.
Subunit: Homodimer.
Tissue Specificity: Widely expressed with highest levels in brain followed by liver, heart and kidney.
GO function: flavin adenine dinucleotide binding (IEA); long-chain-acyl-CoA dehydrogenase activity (IDA); medium-chain-acyl-CoA dehydrogenase activity (IDA); transferase activity, transferring phosphorus-containing groups (IEA); very-long-chain-acyl-CoA dehydrogenase activity (IDA)
GO process: fatty acid beta-oxidation using acyl-CoA dehydrogenase (IDA)
GO component: mitochondrial membrane (IDA); nucleus (IDA); peroxisome (ISS)
Domains: Acyl-CoA dehydrogenase/oxidase C-terminal; Acyl-CoA dehydrogenase/oxidase, N-terminal; Acyl-CoA dehydrogenase/oxidase, N-terminal and middle domain; Acyl-CoA oxidase/dehydrogenase, central domain; Aminoglycoside phosphotransferase; Protein kinase-like domain